A human disease entry

## Genes
- MDM2 (amplification) (MDM2 proto-oncogene)
- TSPAN31 (amplification) (tetraspanin 31)
- MYC (amplification) (MYC proto-oncogene, bHLH transcription factor)
- TP53 (tumor protein p53)
- RB1 (RB transcriptional corepressor 1)
- CDKN2A (cyclin dependent kinase inhibitor 2A)
- CDKN2B (cyclin dependent kinase inhibitor 2B)
- CHEK2 (checkpoint kinase 2)

## Pathways
- Cell cycle (hsa04110)
- Cellular senescence (hsa04218)

## Drugs
- Leucovorin calcium
- Levoleucovorin calcium
- Calcium levofolinate hydrate
- Sodium levofolinate

Name of this disease: Osteosarcoma
KEGG disease H00036
Category: Cancer

Osteosarcoma is the most common type of primary bone cancer. Approximately 900 new cases of osteosarcoma are diagnosed each year in the United States. The presentation of this disease is bimodal, with peaks in adolescence and after the age of 50 years. The tumors typically arise in the metaphyseal regions of long bones, with the distal femur, proximal tibia, and proximal humerus representing the three most common sites. Genomic amplification, especially of both the p53-binding MDM2 gene and the flanking SAS gene, plays an important role in the biology of these tumors. Alterations of Rb1 and c-myc are also common, and mutations have been reported in p53, p16INK4A, and CDKN2B.

## Parent group
- Solid tumor

## Classification
- Human diseases in ICD-11 classification > 02 Neoplasms > Malignant neoplasms, except primary neoplasms of lymphoid, haematopoietic, central nervous system or related tissues > Malignant neoplasms, stated or presumed to be primary, of specified sites, except of lymphoid, haematopoietic, central nervous system or related tissues > Malignant mesenchymal neoplasms > 2B51  Osteosarcoma, primary site
- Cancer-associated carbohydrates [br08441.html]

## Cross-references
- ICD-11: 2B51
- MeSH: D012516
- OMIM: 259500

## References
- Letson GD and Muro-Cacho CA. Genetic and molecular abnormalities in tumors of the bone and soft tissues. Cancer Control 8:239-51 (2001) doi:10.1177/107327480100800304
- Ragland BD et al. Cytogenetics and molecular biology of osteosarcoma. Lab Invest 82:365-73 (2002) doi:10.1038/labinvest.3780431
- Kansara M and Thomas DM. Molecular pathogenesis of osteosarcoma. DNA Cell Biol 26:1-18 (2007) doi:10.1089/dna.2006.0505
- Papachristou DJ and Papavassiliou AG. Osteosarcoma and chondrosarcoma: new signaling pathways as targets for novel therapeutic interventions. Int J Biochem Cell Biol 39:857-62 (2007) doi:10.1016/j.biocel.2006.12.003
- Noble-Topham SE et al. SAS is amplified predominantly in surface osteosarcoma. J Orthop Res 14:700-5 (1996) PMID:8893761 [TSPAN31]
- Miller CW et al. Mutations of the CHK2 gene are found in some osteosarcomas, but are rare in breast, lung, and ovarian tumors. Genes Chromosomes Cancer 33:17-21 (2002) PMID:11746983 [CHEK2]
